# Zur regulon

Organism: Rhodopseudomonas palustris CGA009
Source: RegPrecise 3
Regulator type: Transcription factor
Regulation mode: repressor
Size: 8 genes in 3 operons
Method: comparative genomics reconstruction; positions are relative to the first gene's start codon

Regulated operons:
Operon yciC2
  Site: TTTATGTAATGTTATAACGTTTC at -65 (score 5.8)
  yciC2 (RPA1462): Putative Putative zinc chaperone, COG0523 family
Operon PF11162-omr
  Site: GCAATGTTACTTTATAACATCGG at -44 (score 5.2)
  PF11162 (RPA4384): Conserved hypothetical protein
  omr (RPA4385): Predicted zinc-regulated TonB-dependent outer membrane transporter
Operon znuC-znuB-znuA-yciC-PF00400
  Site: ATAATGTTATAATGTAACAGGTT at -248 (score 5.1)
  znuC (RPA0858): Zinc ABC transporter, ATP-binding protein ZnuC
  znuB (RPA0859): Zinc ABC transporter, inner membrane permease protein ZnuB
  znuA (RPA0860): Zinc ABC transporter, periplasmic-binding protein ZnuA
  yciC (RPA0861): Putative zinc chaperone, COG0523 family
  PF00400 (RPA0862): Conserved hypothetical protein

Biological process: Zinc homeostasis
Effector: Zinc ion, (Zn2+)
Regulator family: FUR
Regulator locus tag: RPA0517
Regulog: Zur - Rhizobiales
